Lysine Methylation Regulators

Organism: Plasmodium falciparum 3D7
Source: Malaria Parasite Metabolic Pathways (MPMP)

Category: Biochemistry > Post-translational - Single amino acid modification

Roles in the map and the genes that fill them:
- ATF7IP: PF3D7_0406500 (NYN domain-containing protein, putative)
- DNMT3A (EC 2.1.1.37): PF3D7_0727300 (DNA (cytosine-5)-methyltransferase)
- EloA: PF3D7_0714500 (transcription elongation factor s-II, putative)
- GLP (EC 2.1.1.43): PF3D7_0827800 (SET domain protein, putative)
- Jarid2 (EC 1.14.11.27): PF3D7_0809900 (jmjc domain-containing protein 1, putative)
- LIG1 (EC 6.5.1.1): PF3D7_1304100 (DNA ligase I)
- MPP8: PF3D7_1313900 (ankyrin-repeat protein, putative)
- PRC2 (EC 2.1.1.43): PF3D7_1322100 (set domain-containing protein 2)
- SETD2 (EC 2.1.1.43): PF3D7_1322100 (set domain-containing protein 2)
- Tub: PF3D7_0322700 (conserved Plasmodium protein, unknown function)
- UHRF1: PF3D7_1211800 (polyubiquitin)
